Subunit: ACTN3
Organism: Homo sapiens

Complexes listed under this subunit:
1. ACTN3 x2 [PDB; PDB:1wku]